Regulation of NOTCH1 by the Cyclin C-CDK19 pair (Human)
GO-CAM causal activity model. Organism: Homo sapiens.

Activities in causal order:
1. cyclin-dependent protein serine/threonine kinase regulator activity, enabled by CCNC [direct assay: PMID 25344755]
   input: CDK19 [PMID 25344755]
   occurs in: nucleus [PMID 25344755]
   part of: regulation of transcription by RNA polymerase II [PMID 25344755]
   directly positively regulates (+) step 2 (CDK19 protein serine/threonine kinase activity) [direct assay: PMID 25344755]
2. protein serine/threonine kinase activity, enabled by CDK19 [direct assay: PMID 25344755]
   input: NOTCH1 [PMID 25344755]
   occurs in: nucleus [PMID 25344755]
   part of: regulation of transcription by RNA polymerase II [PMID 25344755]
   directly negatively regulates (-) step 3 (NOTCH1 transcription coactivator activity) [direct assay: PMID 25344755]
3. transcription coactivator activity, enabled by NOTCH1 [direct assay: PMID 23839946]
   occurs in: nucleus [GO_REF:0000024]
   part of: Notch signaling pathway [PMID 11306509]

Gene products: CCNC, CDK19, NOTCH1